Organism: Homo sapiens

Receptors in cell-cell communication lists:
- IFNAR1 (Interferon alpha/beta receptor 1): listed by CellCall (via LIANA), CellTalkDB, ConnectomeDB2025, Guide to Pharmacology (via LIANA), LRdb, NicheNet v1, NicheNet v2, OmniPath ligrecextra, Pavlicev 2017, Ramilowski 2015, connectomeDB2020, iTALK; secreted ligand; literature supported; stimulation; PMID 21856167
- IFNAR2 (Interferon alpha/beta receptor 2): listed by CellCall (via LIANA), CellTalkDB, ConnectomeDB2025, Guide to Pharmacology (via LIANA), LRdb, NicheNet v1, NicheNet v2, OmniPath ligrecextra, Pavlicev 2017, Ramilowski 2015, connectomeDB2020, iTALK; secreted ligand; literature supported; stimulation; PMID 21856167, 8969169
- IFNAR1+IFNAR2: listed by CellCall (via LIANA), CellChatDB (via LIANA), CellChatDB v2, CellPhoneDB v5, Cellinker (via LIANA), ICELLNET (via LIANA), ICELLNET v2, LIANA consensus, OmniPath ligrecextra; IFN-I signalling; secreted signaling; KEGG: hsa04060; Signaling by Interferon; ligand-receptor; Cytokine: type 2; PMID 15032600, 21856167
- IFNA2+IFNAR1+IFNAR2: listed by CellPhoneDB (via LIANA), OmniPath ligrecextra

Ligand: IFNA16
Protein name: Interferon alpha-16